Isopentenyl diphosphate biosynthesis via DXP pathway in Alkaliphilus oremlandii (strain OhILAs) (Clostridium oremlandii (strain OhILAs))

Class: Isoprenoid biosynthesis

Sub-pathway: isopentenyl diphosphate from 1-deoxy-D-xylulose 5-phosphate
Step 1 of 6: 1-deoxy-D-xylulose 5-phosphate reductoisomerase, gene dxr (Clos_1519), UniProt A8MHH5, EC 1.1.1.267
  1-deoxy-D-xylulose 5-phosphate + NADPH + H(+) => 2-C-methyl-D-erythritol 4-phosphate + NADP(+) [RHEA:13717]
  Cofactors: Mg(2+), Mn(2+)
  Function: Catalyzes the NADPH-dependent rearrangement and reduction of 1-deoxy-D-xylulose-5-phosphate (DXP) to 2-C-methyl-D-erythritol 4-phosphate (MEP).
  Evidence for the pathway: by sequence model
Step 2 of 6: 2-C-methyl-D-erythritol 4-phosphate cytidylyltransferase, gene ispD (Clos_0463), UniProt A8MLB1, EC 2.7.7.60
  2-C-methyl-D-erythritol 4-phosphate + CTP + H(+) = 4-CDP-2-C-methyl-D-erythritol + diphosphate [RHEA:13429]
  Evidence for the pathway: by sequence model
Step 3 of 6: 4-diphosphocytidyl-2-C-methyl-D-erythritol kinase, gene ispE (Clos_0285), UniProt A8ML31, EC 2.7.1.148
  4-CDP-2-C-methyl-D-erythritol + ATP = 4-CDP-2-C-methyl-D-erythritol 2-phosphate + ADP + H(+) [RHEA:18437]
  Function: Catalyzes the phosphorylation of the position 2 hydroxy group of 4-diphosphocytidyl-2C-methyl-D-erythritol.
  Evidence for the pathway: by sequence model
Step 4 of 6: 2-C-methyl-D-erythritol 2,4-cyclodiphosphate synthase, gene ispF (Clos_0464), UniProt A8MLB2, EC 4.6.1.12
  4-CDP-2-C-methyl-D-erythritol 2-phosphate = 2-C-methyl-D-erythritol 2,4-cyclic diphosphate + CMP [RHEA:23864]
  Cofactors: a divalent metal cation
  Evidence for the pathway: by sequence model
Step 6 of 6: 4-hydroxy-3-methylbut-2-enyl diphosphate reductase, gene ispH (Clos_1562), UniProt A8MFE2, EC 1.17.7.4
  isopentenyl diphosphate + 2 oxidized [2Fe-2S]-[ferredoxin] + H2O = (2E)-4-hydroxy-3-methylbut-2-enyl diphosphate + 2 reduced [2Fe-2S]-[ferredoxin] + 2 H(+) [RHEA:24488]
  dimethylallyl diphosphate + 2 oxidized [2Fe-2S]-[ferredoxin] + H2O = (2E)-4-hydroxy-3-methylbut-2-enyl diphosphate + 2 reduced [2Fe-2S]-[ferredoxin] + 2 H(+) [RHEA:24825]
  Cofactors: [4Fe-4S] cluster
  Evidence for the pathway: by sequence model
